Caption: Presqualene cholesterol synthetic pathway. Cholesterol is synthesized from acetate in a series of enzymatic reactions. The biosynthetic pathway can be divided into two components. The presqualene cholesterol synthetic pathway is depicted in this figure. In addition to cholesterol, isoprenoid precursors are used to synthesize heme A, dolichol, and ubiquinone. Protein prenylation is a post-translational modification that involves the addition of either farnesyl or geranylgeranyl. Protein prenylation plays a role in localizing proteins to cellular membranes. Formation of squalene represents a commitment to sterol synthesis. Squalene undergoes cyclization to form lanosterol, the first sterol in the cholesterol synthetic pathway. PP: pyrophosphate.
Paper: Malformation syndromes caused by disorders of cholesterol synthesis. Forbes D. Porter, et al. J Lipid Res. 2011 Jan;52(1):6-34. PMC2999931, F1
Pathway figure: Presqualene cholesterol synthetic pathway
